Organism: Oryctolagus cuniculus (Rabbit)

Sub-pathway: L-ornithine and urea from L-arginine
Step 1 of 1: Arginase-1, gene ARG1, UniProt Q95KM0, EC 3.5.3.1
  L-arginine + H2O = urea + L-ornithine [RHEA:20569]
  Cofactors: Mn(2+)
  Location: Cytoplasm, cytosol. Cytoplasmic granule
  Evidence for the pathway: by similarity
Step 1 of 1: Arginase-2, mitochondrial, gene ARG2, UniProt Q4VK78, EC 3.5.3.1
  L-arginine + H2O = urea + L-ornithine [RHEA:20569]
  Cofactors: Mn(2+)
  Location: Mitochondrion
  Function: May play a role in the regulation of extra-urea cycle arginine metabolism and also in down-regulation of nitric oxide synthesis. Extrahepatic arginase functions to regulate L-arginine bioavailability to nitric oxid synthase (NOS). Arginine metabolism is a critical regulator of innate and adaptive immune responses. Seems to be involved in negative regulation of the survival capacity of activated T cells. May suppress inflammation-related signaling in asthmatic airway epithelium. May play a role in promoting prenatal immune suppression. Regulates RPS6KB1 signaling, which promotes endothelial cell senescence and inflammation and implicates NOS3/eNOS dysfunction. Can inhibit endothelial autophagy independently of its enzymatic activity implicating mTORC2 signaling. Involved in vascular smooth muscle cell senescence and apoptosis independently of its enzymatic activity.
  Evidence for the pathway: by similarity

Pathway: urea cycle (nitrogen metabolism) in Oryctolagus cuniculus (Rabbit).
